MOB1A (Homo sapiens): relations recorded in PhosphoSitePlus

MOB1A has its phosphorylation controlled by STK3 [PMID 9545236, 11278283, 18212344, 18328708, 18362890, 18669648 and 38 more]; STK4 [PMID 9545236, 11278283, 18212344, 18328708, 18669648, 18691976 and 37 more].